Variant: IKBKG mutation
KEGG variant 8517v1, Homo sapiens
Type: Loss of function
Gene: IKBKG  NF-kappa-B essential modulator isoform a

## Variations
* mutations; OmimVar: 300248

## Networks
* TNF signaling (nt06516)

## Diseases
* Osteoporosis, lymphedema, anhydrotic ectodermal dysplasia with immunodeficiency (OLEDAID) (H00540)
* Incontinentia pigmenti (H00645)

## References
* Maubach G et al. NEMO Links Nuclear Factor-kappaB to Human Diseases: (Trends Mol Med. 23, 1138-1155; 2017). Trends Mol Med 24:654 (2018) doi:10.1016/j.molmed.2018.01.009
